IFNA21
Organism: Homo sapiens
Protein name: Interferon alpha-21

Receptors in cell-cell communication lists:
IFNAR1 (Interferon alpha/beta receptor 1): listed by CellCall (via LIANA), CellTalkDB, ConnectomeDB2025, Guide to Pharmacology (via LIANA), LRdb, NicheNet v1, NicheNet v2, OmniPath ligrecextra, Pavlicev 2017, Ramilowski 2015, connectomeDB2020, iTALK; secreted ligand; literature supported; stimulation; PMID 21856167, 17174979
IFNAR2 (Interferon alpha/beta receptor 2): listed by CellCall (via LIANA), CellTalkDB, ConnectomeDB2025, Guide to Pharmacology (via LIANA), LRdb, NicheNet v1, NicheNet v2, OmniPath ligrecextra, Pavlicev 2017, Ramilowski 2015, connectomeDB2020, iTALK; secreted ligand; literature supported; stimulation; PMID 21856167, 17174979, 8969169
IFNAR1+IFNAR2: listed by CellCall (via LIANA), CellChatDB (via LIANA), CellChatDB v2, CellPhoneDB v5, Cellinker (via LIANA), ICELLNET (via LIANA), ICELLNET v2, LIANA consensus, OmniPath ligrecextra; IFN-I signalling; secreted signaling; KEGG: hsa04060; Signaling by Interferon; ligand-receptor; Cytokine: type 2; PMID 15032600, 21856167
IFNA2+IFNAR1+IFNAR2: listed by CellPhoneDB (via LIANA), OmniPath ligrecextra